Target: PRKAG3
Organism: Homo sapiens
Identifier: Q9UGI9
Protein name: 5'-AMP-activated protein kinase subunit gamma-3

Regulation collected from pathway and interaction resources:
- CAMKK2 (Calcium/calmodulin-dependent protein kinase kinase 2) activates PRKAG3 [ACSN, Wang; PMID 15509864, 15980064, 16054095, 16054096, 17244528, 18692468, 19197243]
- STK11 (Serine/threonine-protein kinase STK11) activates PRKAG3 [ACSN, Wang; PMID 15509864, 19197243, 20160076, 8910387]
- PRKAA1 (5'-AMP-activated protein kinase catalytic subunit alpha-1) acts on PRKAG3 [HINT, HPRD, PhosphoPoint; PMID 32707033, 33961781, 8626596]
- ULK1 (Serine/threonine-protein kinase ULK1) inhibits PRKAG3 [SIGNOR; PMID 21460634]
- ULK2 (Serine/threonine-protein kinase ULK2) inhibits PRKAG3 [SIGNOR; PMID 21460634]
- Signalling regulators without a cited paper, each activates PRKAG3: CAMKK1, RAF1 [Wang]
- AR (Androgen receptor) regulates transcription of PRKAG3 [HTRIdb; PMID 20610535]
- Binding partners, no direction known: PRKAB2 [HINT, HuRI, IntAct; PMID 10698692, 32707033, 33961781, 32296183]

Intercellular roles and location: intracellular, receptor